The φAdh Holin (φAdh Holin) Family (TC 1.E.12)

Transporter Classification Database family. Class 1: Channels/Pores; subclass 1.E: Holins. Superfamily: Holin Holin VI Superfamily.

See 1.E for a generalized description of Holins.